Organism: Streptococcus suis (strain 98HAH33)

Sub-pathway: D-glyceraldehyde 3-phosphate from glycerone phosphate
Step 1 of 1: Triosephosphate isomerase, gene tpiA (SSU98_0525), UniProt A4VZZ4, EC 5.3.1.1
  D-glyceraldehyde 3-phosphate = dihydroxyacetone phosphate [RHEA:18585]
  Location: Cytoplasm
  Evidence for the pathway: by sequence model

Sub-pathway: pyruvate from D-glyceraldehyde 3-phosphate
Step 2 of 5: Phosphoglycerate kinase, gene pgk (SSU98_0160), UniProt A4VYY1, EC 2.7.2.3
  (2R)-3-phosphoglycerate + ATP = (2R)-3-phospho-glyceroyl phosphate + ADP [RHEA:14801]
  Location: Cytoplasm
  Evidence for the pathway: by sequence model
Step 3 of 5: 2,3-bisphosphoglycerate-dependent phosphoglycerate mutase, gene gpmA (SSU98_1650), UniProt A4W369, EC 5.4.2.11
  (2R)-2-phosphoglycerate = (2R)-3-phosphoglycerate [RHEA:15901]
  Function: Catalyzes the interconversion of 2-phosphoglycerate and 3-phosphoglycerate.
  Evidence for the pathway: by sequence model
Step 4 of 5: Enolase, gene eno (SSU98_1513), UniProt A4W2T1, EC 4.2.1.11
  (2R)-2-phosphoglycerate = phosphoenolpyruvate + H2O [RHEA:10164]
  Cofactors: Mg(2+)
  Location: Cytoplasm. Secreted. Cell surface
  Function: Catalyzes the reversible conversion of 2-phosphoglycerate (2-PG) into phosphoenolpyruvate (PEP). It is essential for the degradation of carbohydrates via glycolysis.
  Evidence for the pathway: by sequence model

Pathway: glycolysis (carbohydrate degradation) in Streptococcus suis (strain 98HAH33).
